TXLNG
Organism: Homo sapiens
Identifier: Q9NUQ3
Protein name: Gamma-taxilin

Regulation collected from pathway and interaction resources:
MYC (Myc proto-oncogene protein) activates TXLNG [SPIKE; PMID 17093053]
Signalling regulators without a cited paper, each inhibits TXLNG: CRCP, ELF3 [Wang]
Signalling regulators without a cited paper, each activates TXLNG: KHSRP [Wang]
AR (Androgen receptor) regulates transcription of TXLNG [HTRIdb; PMID 20610535]
SP1 (Transcription factor Sp1) induces transcription of TXLNG [ExTRI, NTNU.Curated; PMID 23463631]
SP3 (Transcription factor Sp3) represses transcription of TXLNG [ExTRI, NTNU.Curated; PMID 23463631]
SP7 (Transcription factor Sp7) induces transcription of TXLNG [ExTRI, NTNU.Curated; PMID 23463631]
Binding partners, no direction known: MAX [SPIKE; PMID 20936779]

Intercellular roles and location: intracellular